L-valine biosynthesis in Porphyra umbilicalis (Purple laver) (Red alga)

Class: Amino-acid biosynthesis

Sub-pathway: L-valine from pyruvate
Step 1 of 4: Acetolactate synthase large subunit, gene ilvB, UniProt P69684, EC 2.2.1.6
  2 pyruvate + H(+) = (2S)-2-acetolactate + CO2 [RHEA:25249]
  Cofactors: Mg(2+), thiamine diphosphate
  Location: Plastid, chloroplast
